Pathway figure: Diagram of phenylalanine metabolism and pathway-related compounds
Paper: Comparative analysis of petal phytoconstituents reveals insights into the characteristics of an under-reported edible old rose variety native to Chongqing, China. Chan Xu, et al. Heliyon. 2025 Jan 15;11(1). PMC11742830, F7

Caption: Diagram of phenylalanine metabolism and pathway-related compounds. The identified pathway-related compounds were mapped to KEGG pathway rcn00360, and the heatmap shows scaled values for relative concentrations. Compounds marked in red: significantly presented in three fragrant roses. Compounds marked in blue: presented in metabolite profiles. Compounds marked in gray: not detected
